SynGO synapse annotation of Neo1
GO-CAM causal activity model. Organism: Mus musculus.
Rationale: Figure 4: Neo1 binds in trans to Cbln4/Nrxn1α-SS4+ complexes, forming bona fide adhesion complexes. Figure 2: Cbln4 deletion in the EC selectively blocks LTP at EC→DG synapses. (EC = entorhinal cortex, DG = dentate gyrus). Figure 5: Postsynaptic deletion of Neo1 in the DG severely impaired LTP in EC→DG synapses of both MPP (Fig. 5 E-G) and LPP connections (Fig. 5 H-J), similar to the presynaptic deletion of Cbln4 in the EC (Fig. 1). Authors conclude that "binding of cerebellin-4 (Cbln4), a secreted ligand of presynaptic neurexin adhesion molecules, to neogenin-1, a postsynaptic surface protein known as a developmental netrin receptor, is essential for normal LTP at entorhinal cortex→dentate gyrus synapses in mice. Cbln4 and neogenin-1 are dispensable for basal synaptic transmission and not involved in establishing synaptic connections as such.". Experimental description: Supplementary M&M: "All mouse experiments were performed in accordance with protocols approved by the Administrative Panel on Laboratory Animal Care (APLAC) at Stanford University. Cbln4 and Neo1 conditional KO (cKO) mice were previously described (PMID: 27143755, PMID: 28714144). Neo1 cKO mice have LoxP sites flanking the exon 1 of Neo1 gene. Wild type CD-1 mice were obtained from Charles River Laboratories."

Annotated activities:
1. activity of Neo1 [cell-free assay, confocal microscopy, electrophysiology assay, knockout, over expression analysis: PMID 35544694]
   part of: trans-synaptic signaling, modulating synaptic transmission (occurs in glutamatergic synapse (part of hippocampal formation)) [PMID 35544694]

Gene products: Neo1